Organism: Homo sapiens
Source: miRTarBase
Content: experimentally tested microRNA to target interactions; genes are those of the organism named

Weak evidence from HITS-CLIP, PMID 19536157 (2):
SREK1, STK35

Weak evidence from HITS-CLIP, PMID 23313552 (6):
ANKFY1 FKBP15 IKBKG MYBL1 NEK4 SPINDOC

Weak evidence from HITS-CLIP, PMID 23706177 (2):
- AGXT2 (alanine--glyoxylate aminotransferase 2)
- CDKAL1 (CDKAL1 threonylcarbamoyladenosine tRNA methylthiotransferase)

Weak evidence from HITS-CLIP, PMID 23824327 (7):
- SRP19 (signal recognition particle 19)
- TM9SF4 (transmembrane 9 superfamily member 4)
- GTF3C3 (general transcription factor IIIC subunit 3)
- GASK1A (golgi associated kinase 1A)
- C1QTNF6 (C1q and TNF related 6)
- ARSA (arylsulfatase A)
- NKRF (NFKB repressing factor)

Weak evidence from HITS-CLIP, PMID 24906430 (1):
- ITGA11 (integrin subunit alpha 11)

Weak evidence from HITS-CLIP, PMID 27418678 (2):
RASA4, ZNF587

Weak evidence from PAR-CLIP, PMID 20371350 (1):
CENPQ

Weak evidence from PAR-CLIP, PMID 21572407 (6):
C19orf12 GOLGA7 MYH2 NR3C1 PPP1CB ZNF566

Weak evidence from PAR-CLIP, PMID 22012620 (3):
- ACTR2 (actin related protein 2)
- CTNND1 (catenin delta 1)
- EIF4E3 (eukaryotic translation initiation factor 4E family member 3)

Weak evidence from PAR-CLIP, PMID 22291592 (1):
- RGS6 (regulator of G protein signaling 6)

Weak evidence from PAR-CLIP, PMID 23446348 (2):
- SEPTIN2 (septin 2)
- SLC25A36 (solute carrier family 25 member 36)

Weak evidence from PAR-CLIP, PMID 23592263 (11):
AKR7A2, ALDH9A1, BARHL1, BTG2, IGFBP4, KIF2C, NUFIP2, RTKN, UHMK1, ZBTB34, ZNF34

Weak evidence from PAR-CLIP, PMID 26701625 (6):
- CBX6 (chromobox 6)
- CLUH (CLUH binding protein of NUMT mRNA)
- SMC1A (structural maintenance of chromosomes 1A)
- AP3M1 (adaptor related protein complex 3 subunit mu 1)
- RNMT (RNA guanine-7 methyltransferase)
- POLE3 (DNA polymerase epsilon 3, accessory subunit)

Weak evidence from PAR-CLIP, PMID 27292025 (2):
IER5 TMEM216

microRNA: hsa-miR-3162-5p
